microRNA: hsa-miR-5011-5p
Species: Homo sapiens
Database: miRTarBase
Content: experimentally tested microRNA to target interactions; genes are those of the organism named

Weak evidence from HITS-CLIP, PMID 19536157 (4):
ZPBP, RAPH1, DOK6, SPCS2

Weak evidence from HITS-CLIP, PMID 21572407 (50):
- MTF1 (metal regulatory transcription factor 1)
- WNT11 (Wnt family member 11)
- TTYH3 (tweety family member 3)
- MCAM (melanoma cell adhesion molecule)
- SPRED1 (sprouty related EVH1 domain containing 1)
- HACE1 (HECT domain and ankyrin repeat containing E3 ubiquitin protein ligase 1)
- ZBTB16 (zinc finger and BTB domain containing 16)
- PCDH7 (protocadherin 7)
- ADAMTS9 (ADAM metallopeptidase with thrombospondin type 1 motif 9)
- PRRC2C (proline rich coiled-coil 2C)
- IGFBP1 (insulin like growth factor binding protein 1)
- SIK3 (SIK family kinase 3)
- C18orf32 (chromosome 18 open reading frame 32)
- DCAF4L1 (DDB1 and CUL4 associated factor 4 like 1)
- CADM1 (cell adhesion molecule 1)
- STYX (serine/threonine/tyrosine interacting protein)
- UNK (unk zinc finger)
- GREB1L (GREB1 like retinoic acid receptor coactivator)
- KCNB1 (potassium voltage-gated channel subfamily B member 1)
- LONRF3 (LON peptidase N-terminal domain and ring finger 3)
- CXCL5 (C-X-C motif chemokine ligand 5)
- TIGD5 (tigger transposable element derived 5)
- ZMAT3 (zinc finger matrin-type 3)
- KIAA1671 (KIAA1671)
- TMEM178B (transmembrane protein 178B)
- ZBTB7A (zinc finger and BTB domain containing 7A)
- IGF1R (insulin like growth factor 1 receptor)
- WDTC1 (WD and tetratricopeptide repeats 1)
- WDR12 (WD repeat domain 12)
- SLC45A4 (solute carrier family 45 member 4)
- PRIMA1 (proline rich membrane anchor 1)
- AHCYL2 (adenosylhomocysteinase like 2)
- FHIP2A (FHF complex subunit HOOK interacting protein 2A)
- ADD2 (adducin 2)
- SRGAP2 (SLIT-ROBO Rho GTPase activating protein 2)
- FAM47E-STBD1 (FAM47E-STBD1 readthrough)
- STAM (signal transducing adaptor molecule)
- IKZF2 (IKAROS family zinc finger 2)
- B4GALT6 (beta-1,4-galactosyltransferase 6)
- ARHGEF11 (Rho guanine nucleotide exchange factor 11)
- SLC25A12 (solute carrier family 25 member 12)
- ZNF264 (zinc finger protein 264)
- SNRK (SNF related kinase)
- NR2C2 (nuclear receptor subfamily 2 group C member 2)
- MFAP5 (microfibril associated protein 5)
- CCN4 (cellular communication network factor 4)
- PAPPA (pappalysin 1)
- NBPF10 (NBPF member 10)
- NCK2 (NCK adaptor protein 2)
- MED28 (mediator complex subunit 28)

Weak evidence from HITS-CLIP, PMID 23313552 (11):
- TM4SF1 (transmembrane 4 L six family member 1)
- PALS2 (protein associated with LIN7 2, MAGUK p55 family member)
- SOS1 (SOS Ras/Rac guanine nucleotide exchange factor 1)
- PPP1R2 (protein phosphatase 1 regulatory inhibitor subunit 2)
- ITPRIP (inositol 1,4,5-trisphosphate receptor interacting protein)
- EOGT (EGF domain specific O-linked N-acetylglucosamine transferase)
- L1CAM (L1 cell adhesion molecule)
- SLC6A8 (solute carrier family 6 member 8)
- LRRC40 (leucine rich repeat containing 40)
- SLC6A5 (solute carrier family 6 member 5)
- CHST2 (carbohydrate sulfotransferase 2)

Weak evidence from HITS-CLIP, PMID 23824327 (27):
- BEX4 (brain expressed X-linked 4)
- BRI3BP (BRI3 binding protein)
- CEP97 (centrosomal protein 97)
- CKAP2L (cytoskeleton associated protein 2L)
- DHX36 (DEAH-box helicase 36)
- ELK4 (ETS transcription factor ELK4)
- EMC3 (ER membrane protein complex subunit 3)
- FGFBP3 (fibroblast growth factor binding protein 3)
- GDNF (glial cell derived neurotrophic factor)
- HOOK1 (hook microtubule tethering protein 1)
- IGF2BP1 (insulin like growth factor 2 mRNA binding protein 1)
- KCNMB4 (potassium calcium-activated channel subfamily M regulatory beta subunit 4)
- KYNU (kynureninase)
- LILRB1 (leukocyte immunoglobulin like receptor B1)
- MOSMO (modulator of smoothened)
- NEGR1 (neuronal growth regulator 1)
- NSUN3 (NOP2/Sun RNA methyltransferase 3)
- RAB3GAP1 (RAB3 GTPase activating protein catalytic subunit 1)
- SH3TC2 (SH3 domain and tetratricopeptide repeats 2)
- SLCO1B3 (solute carrier organic anion transporter family member 1B3)
- SLITRK4 (SLIT and NTRK like family member 4)
- SMCHD1 (structural maintenance of chromosomes flexible hinge domain containing 1)
- SPAST (spastin)
- TANK (TRAF family member associated NFKB activator)
- TAS2R30 (taste 2 receptor member 30)
- TSPAN1 (tetraspanin 1)
- TUBD1 (tubulin delta 1)

Weak evidence from HITS-CLIP, PMID 24906430 (5):
- ACVR2B (activin A receptor type 2B)
- CD2AP (CD2 associated protein)
- HPS3 (HPS3 biogenesis of lysosomal organelles complex 2 subunit 1)
- PCK1 (phosphoenolpyruvate carboxykinase 1)
- REEP3 (receptor accessory protein 3)

Weak evidence from HITS-CLIP, PMID 27418678 (4):
- ADAT2 (adenosine deaminase tRNA specific 2)
- HYCC2 (hyccin PI4KA lipid kinase complex subunit 2)
- MXD1 (MAX dimerization protein 1)
- ZNF268 (zinc finger protein 268)

Weak evidence from HITS-CLIP, PMID 28735896 (1):
- HSF2 (heat shock transcription factor 2)

Weak evidence from PAR-CLIP, HITS-CLIP, PMID 21572407 (59):
- OSBPL9 (oxysterol binding protein like 9)
- PLAG1 (PLAG1 zinc finger)
- BLOC1S4 (biogenesis of lysosomal organelles complex 1 subunit 4)
- CLEC12A (C-type lectin domain family 12 member A)
- PRRX1 (paired related homeobox 1)
- TIMM10 (translocase of inner mitochondrial membrane 10)
- POT1 (protection of telomeres 1)
- AP1AR (adaptor related protein complex 1 associated regulatory protein)
- ARID5B (AT-rich interaction domain 5B)
- BRCC3 (BRCA1/BRCA2-containing complex subunit 3)
- TAOK1 (TAO kinase 1)
- TMEM47 (transmembrane protein 47)
- LDHAL6A (lactate dehydrogenase A like 6A)
- PPP2R5E (protein phosphatase 2 regulatory subunit B'epsilon)
- PELP1 (proline, glutamate and leucine rich protein 1)
- C4orf33 (chromosome 4 open reading frame 33)
- TAGLN2 (transgelin 2)
- ZHX3 (zinc fingers and homeoboxes 3)
- MAPK6 (mitogen-activated protein kinase 6)
- ZNF551 (zinc finger protein 551)
- ERC1 (ELKS/RAB6-interacting/CAST family member 1)
- LILRB2 (leukocyte immunoglobulin like receptor B2)
- FBXL18 (F-box and leucine rich repeat protein 18)
- EPHA1 (EPH receptor A1)
- NDUFS1 (NADH:ubiquinone oxidoreductase core subunit S1)
- RAB11FIP3 (RAB11 family interacting protein 3)
- TMEM106B (transmembrane protein 106B)
- ACSL4 (acyl-CoA synthetase long chain family member 4)
- SLC12A2 (solute carrier family 12 member 2)
- GABRG1 (gamma-aminobutyric acid type A receptor subunit gamma1)
- ASH1L (ASH1 like histone lysine methyltransferase)
- BMP2 (bone morphogenetic protein 2)
- RC3H1 (ring finger and CCCH-type domains 1)
- ATP2B4 (ATPase plasma membrane Ca2+ transporting 4)
- SMAD9 (SMAD family member 9)
- ROCK2 (Rho associated coiled-coil containing protein kinase 2)
- SSPN (sarcospan)
- TTC39B (tetratricopeptide repeat domain 39B)
- PRR23A (proline rich 23A)
- LRRC31 (leucine rich repeat containing 31)
- FUBP1 (far upstream element binding protein 1)
- MARCHF3 (membrane associated ring-CH-type finger 3)
- RRAGC (Ras related GTP binding C)
- QKI (QKI, KH domain containing RNA binding)
- ATP7A (ATPase copper transporting alpha)
- CDON (cell adhesion associated, oncogene regulated)
- MSI2 (musashi RNA binding protein 2)
- SAMD12 (sterile alpha motif domain containing 12)
- PLCXD1 (phosphatidylinositol specific phospholipase C X domain containing 1)
- RHCG (Rh family C glycoprotein)
- WEE1 (WEE1 G2 checkpoint kinase)
- NUP37 (nucleoporin 37)
- ZBTB18 (zinc finger and BTB domain containing 18)
- PLEKHM3 (pleckstrin homology domain containing M3)
- ATXN3 (ataxin 3)
- RBM23 (RNA binding motif protein 23)
- ARHGAP42 (Rho GTPase activating protein 42)
- CYLD (CYLD lysine 63 deubiquitinase)
- ZNF562 (zinc finger protein 562)

Weak evidence from PAR-CLIP, PMID 20371350 (28):
- AASDHPPT (aminoadipate-semialdehyde dehydrogenase-phosphopantetheinyl transferase)
- CALHM5 (calcium homeostasis modulator family member 5)
- CBX6 (chromobox 6)
- CCDC80 (coiled-coil domain containing 80)
- CCL11 (C-C motif chemokine ligand 11)
- CDC50A (cell division cycle 50 P4-ATPase accessory subunit A)
- DDX3X (DEAD-box helicase 3 X-linked)
- EXOC8 (exocyst complex component 8)
- FAM117B (family with sequence similarity 117 member B)
- GRPEL2 (GrpE like 2, mitochondrial)
- HSPE1-MOB4 (HSPE1-MOB4 readthrough)
- HUWE1 (HECT, UBA and WWE domain containing E3 ubiquitin protein ligase 1)
- KLHL15 (kelch like family member 15)
- LRP12 (LDL receptor related protein 12)
- MASTL (microtubule associated serine/threonine kinase like)
- MLLT10 (MLLT10 histone lysine methyltransferase DOT1L cofactor)
- MOB4 (MOB family member 4, phocein)
- NUP50 (nucleoporin 50)
- PHIP (PHIP subunit of CUL4-Ring ligase complex)
- POU2F1 (POU class 2 homeobox 1)
- SSB (small RNA binding exonuclease protection factor La)
- SVIP (small VCP interacting protein)
- TCERG1 (transcription elongation regulator 1)
- TM9SF3 (transmembrane 9 superfamily member 3)
- TRMT112 (tRNA methyltransferase activator subunit 11-2)
- XPOT (exportin for tRNA)
- ZNF529 (zinc finger protein 529)
- ZRANB1 (zinc finger RANBP2-type containing 1)

Weak evidence from PAR-CLIP, PMID 21572407 (92):
- VGLL2 (vestigial like family member 2)
- KLHDC10 (kelch domain containing 10)
- IRS1 (insulin receptor substrate 1)
- RPL37 (ribosomal protein L37)
- MBNL2 (muscleblind like splicing regulator 2)
- RORA (RAR related orphan receptor A)
- PITPNB (phosphatidylinositol transfer protein beta)
- SLAIN2 (SLAIN family member 2)
- NUBP1 (NUBP iron-sulfur cluster assembly factor 1, cytosolic)
- ARK2N (arkadia (RNF111) N-terminal like PKA signaling regulator 2N)
- GIMAP7 (GTPase, IMAP family member 7)
- NDFIP2 (Nedd4 family interacting protein 2)
- NFIA (nuclear factor I A)
- NLRP8 (NLR family pyrin domain containing 8)
- TNPO1 (transportin 1)
- APOL6 (apolipoprotein L6)
- FASTKD4 (FASTK mitochondrial RNA regulator 4)
- TSPAN14 (tetraspanin 14)
- DDX17 (DEAD-box helicase 17)
- ERRFI1 (ERBB receptor feedback inhibitor 1)
- TBX4 (T-box transcription factor 4)
- LAMC1 (laminin subunit gamma 1)
- BMPR1A (bone morphogenetic protein receptor type 1A)
- BCORL1 (BCL6 corepressor like 1)
- CCDC127 (coiled-coil domain containing 127)
- OPCML (opioid binding protein/cell adhesion molecule like)
- PPP1R15B (protein phosphatase 1 regulatory subunit 15B)
- FAM229B (family with sequence similarity 229 member B)
- DDX52 (DExD-box helicase 52)
- PTPRD (protein tyrosine phosphatase receptor type D)
- ZFP30 (ZFP30 zinc finger protein)
- SPPL3 (signal peptide peptidase like 3)
- PLP1 (proteolipid protein 1)
- RAB5C (RAB5C, member RAS oncogene family)
- KLF6 (KLF transcription factor 6)
- SNRPD3 (small nuclear ribonucleoprotein D3 polypeptide)
- LMNB1 (lamin B1)
- TGIF1 (TGFB induced factor homeobox 1)
- ARL8A (ARF like GTPase 8A)
- RTL6 (retrotransposon Gag like 6)
- ENPP5 (ectonucleotide pyrophosphatase/phosphodiesterase family member 5)
- LEPROT (leptin receptor overlapping transcript)
- APIP (APAF1 interacting protein)
- EPHA5 (EPH receptor A5)
- FREM2 (FRAS1 related extracellular matrix 2)
- ACBD5 (acyl-CoA binding domain containing 5)
- DGKH (diacylglycerol kinase eta)
- NEDD4L (NEDD4 like E3 ubiquitin protein ligase)
- NR6A1 (nuclear receptor subfamily 6 group A member 1)
- FBXW7 (F-box and WD repeat domain containing 7)
- TFAP2C (transcription factor AP-2 gamma)
- SERTAD2 (SERTA domain containing 2)
- ZNF275 (zinc finger protein 275)
- CA8 (carbonic anhydrase 8 (inactive))
- STOX2 (storkhead box 2)
- HMGN3 (high mobility group nucleosomal binding domain 3)
- TMTC3 (transmembrane O-mannosyltransferase targeting cadherins 3)
- OPN5 (opsin 5)
- PPP2R5C (protein phosphatase 2 regulatory subunit B'gamma)
- FOXP1 (forkhead box P1)
- GTF2B (general transcription factor IIB)
- SGPP2 (sphingosine-1-phosphate phosphatase 2)
- APP (amyloid beta precursor protein)
- ZNF280B (zinc finger protein 280B)
- APOOL (apolipoprotein O like)
- DAPK1 (death associated protein kinase 1)
- MGAT4C (MGAT4 family member C)
- IRF2BP2 (interferon regulatory factor 2 binding protein 2)
- TRAF5 (TNF receptor associated factor 5)
- LINC00955 (long independently transcribed non-coding RNA 955)
- ARSK (arylsulfatase family member K)
- C15orf40 (chromosome 15 open reading frame 40)
- HNRNPU (heterogeneous nuclear ribonucleoprotein U)
- ZC3H12C (zinc finger CCCH-type containing 12C)
- DNAJB14 (DnaJ heat shock protein family (Hsp40) member B14)
- ANXA5 (annexin A5)
- RGMB (repulsive guidance molecule BMP co-receptor b)
- TMEM106C (transmembrane protein 106C)
- MYLK3 (myosin light chain kinase 3)
- UHMK1 (U2AF homology motif kinase 1)
- ANKRD33B (ankyrin repeat domain 33B)
- FAM120AOS (family with sequence similarity 120 member A opposite strand)
- FKBP1A (FKBP prolyl isomerase 1A)
- OSBP2 (oxysterol binding protein 2)
- HSPA13 (heat shock protein family A (Hsp70) member 13)
- PRR14L (proline rich 14 like)
- PPIL1 (peptidylprolyl isomerase like 1)
- FAR2 (fatty acyl-CoA reductase 2)
- ZNF556 (zinc finger protein 556)
- PMEPA1 (prostate transmembrane protein, androgen induced 1)
- DUSP8 (dual specificity phosphatase 8)
- EPM2AIP1 (EPM2A interacting protein 1)

Weak evidence from PAR-CLIP, PMID 22012620 (17):
- GTF2A1 (general transcription factor IIA subunit 1)
- GULP1 (GULP PTB domain containing engulfment adaptor 1)
- SHISA2 (shisa family member 2)
- SLC7A11 (solute carrier family 7 member 11)
- ZNF354B (zinc finger protein 354B)
- MEAF6 (MYST/Esa1 associated factor 6)
- GPRIN2 (G protein regulated inducer of neurite outgrowth 2)
- SLC16A1 (solute carrier family 16 member 1)
- CERCAM (cerebral endothelial cell adhesion molecule)
- ALG10B (ALG10 alpha-1,2-glucosyltransferase B)
- PPIL3 (peptidylprolyl isomerase like 3)
- PLK2 (polo like kinase 2)
- ID4 (inhibitor of DNA binding 4)
- CCN2 (cellular communication network factor 2)
- PRPF40A (pre-mRNA processing factor 40A)
- HPSE (heparanase)
- ZNF878 (zinc finger protein 878)

Weak evidence from PAR-CLIP, PMID 22100165 (7):
CHML, KLHL23, SLC16A6, POLR1B, GMNC, TMEM164, FER

Weak evidence from PAR-CLIP, PMID 22291592 (2):
FAM76A, GCK

Weak evidence from PAR-CLIP, PMID 23446348 (325):
ELF2 ITPRIPL2 LARP1 BACH1 ADCYAP1 ZNF318 SRP72 TRIM2 H3C2 ADAMTS4 ZNF608 CCDC38 TRPM6 NEXMIF NELL2 DUSP7 ZNF609 RARS2 ACER3 KCNJ3 MIPOL1 GRIK3 UNG XKR6 POPDC1
AMD1 ZNF675 PPP1R1A GRIN2B DEPTOR KARS1 ZXDA KLF7 USP51 MLLT3 EPOR ZNF273 CYP4F11 FOCAD SOX5 LRRC55 DCLRE1C TRMO NRF1 CTLA4 SCIN SEC23IP KHSRP ITPRIPL1 BACH2
ARHGAP21 PDE10A CREBRF RTN4RL1 DGKG MYADM LDLR MYBPC1 CCT4 RAB3B GPATCH11 ASB11 RPP14 YWHAZ GRID1 GTPBP2 HOXC4 ENTHD1 PHEX TBX18 NPTN TNFRSF9 PPARGC1A PAQR3 NABP1
CFL2 IFNAR1 INSYN1 DTX4 PMAIP1 ZER1 GTF2H1 PHACTR2 ZDHHC5 DOCK7 TBPL1 SPATA2 PROX1 USP25 MAN1A2 HDGF KCNK12 PURG PLEKHA3 ABHD13 PAPSS2 FRRS1 FKBP14 PIK3R1 PLXDC2
TSPAN2 COPS8 HMGXB4 PHF8 PPP4R2 C1orf50 LHFPL5 SLC8A1 NFIC AMER1 USF3 NDST1 ARSJ CALML4 FOXL1 GSR CLVS2 ZNF347 PPIP5K2 FAM182B TRIM13 ZNF460 UGT2B4 IFTAP ANKRD44
LRRC63 EIF2B1 CHRM3 ZFHX3 PLEKHA6 CHAF1B SENP3 GPR141 GRID2 SERTM1 DNAAF10 GSK3B CRADD PRKCD ADH1B SHOX2 PRKD3 NLK CD180 PCGF2 TAFA1 ARID3A SLC24A2 WDR76 TENT4B
WASL DMAC2L DOCK4 SULT1B1 MMADHC RIC8B BMP2K TMCO1 FBXO9 POTED TSLIG2 XRCC3 DDX6 BRMS1L KRT222 MAP3K12 PITPNC1 ZIC5 NUFIP2 RPS27A PDCD10 G3BP2 CD55 CLEC2D SLC2A12
XRN1 SLC35E3 VHLL LRP8 KPNA4 GRAMD1B BTBD19 CREBZF VENTX ABCF1 CARF CSMD1 ABI2 AGPS DDX55 TNFSF9 TBX20 DBT MBNL3 NAA40 IL6ST SYP NTRK3 NFIB C10orf67
UCHL3 PALM2AKAP2 PYHIN1 ABHD18 MARCHF6 AKAP8 HOXA11 LRP6 KAT6A CREB1 STN1 PCBP2 VCAM1 CUL2 CDKL1 CD226 TACR3 ITGA1 F2RL1 SFT2D2 AR EVI5 RAI1 WNT5A RPS7
WDR17 OTX1 EFHC1 PEX5L GLRX2 KLHL9 SENP1 E2F8 IMPG2 ZBED3 HMGB2 PUM1 CAPN5 RCAN2 TECRL MMP16 RBBP9 STARD8 NHSL3 KANSL1L RSBN1L PCMTD1 RAB5B DCUN1D3 COL8A1
SIPA1L3 IKZF4 CEP104 MON1B EMC7 HOXD10 NRIP1 TET2 ARHGEF33 WDR72 NAA25 TRIM23 SPSB1 KCNJ6 DDI2 STRN KCNN3 SP1 TNIP1 INTU VAMP4 CRIM1 NLRP9 SLC30A4 CSRNP3
RPL23A SLC25A27 L2HGDH OCIAD2 PTP4A2 SV2B BTG3 CASD1 ZNF512B NLGN4X SLC35F6 FBXO48 NCAM2 PIK3CG LPAR3 USP6NL ZNF516 CERT1 ZNF333 CNOT6L RABGAP1 SUCNR1 FZD5 CYGB IGF1
ZC3H6 SEMA3F THSD7A TPPP SPPL2A HS2ST1 RUNX1T1 PURA YAF2 CNTNAP5 HHIP POU2F2 PCDH10 MBTD1 MARCKS CA12 TSNARE1 PIAS1 LMTK2 MYBL1 ADCY9 ETV6 ZMYM2 CABP4 PLRG1

Weak evidence from PAR-CLIP, PMID 23592263 (9):
- INSIG2 (insulin induced gene 2)
- PTPRJ (protein tyrosine phosphatase receptor type J)
- LMNB2 (lamin B2)
- PLEKHA1 (pleckstrin homology domain containing A1)
- STAU1 (staufen double-stranded RNA binding protein 1)
- LIMA1 (LIM domain and actin binding 1)
- ZNF507 (zinc finger protein 507)
- SNTB1 (syntrophin beta 1)
- CPEB2 (cytoplasmic polyadenylation element binding protein 2)

Weak evidence from PAR-CLIP, PMID 24398324 (5):
BTG2 KCNK1 RNF6 RPSA2 SMARCAD1

Weak evidence from PAR-CLIP, PMID 26701625 (3):
- CELF1 (CUGBP Elav-like family member 1)
- EN1 (engrailed homeobox 1)
- RNF44 (ring finger protein 44)

Weak evidence from PAR-CLIP, PMID 27292025 (3):
- ANGEL2 (angel homolog 2)
- ANP32E (acidic nuclear phosphoprotein 32 family member E)
- PGAP4 (post-GPI attachment to proteins GalNAc transferase 4)
